A drug group

## Class
  Antibacterial
  DG01710  beta-Lactam antibiotic
  DG01714  Cephalosporin skeleton group
  DG01488  Cephem
  DG01804  Oxyimino beta-lactam

Name of this drug group: Ceftiofur
KEGG drug group DG01434

## Members
  D07657  Ceftiofur (INN)
  D01682  Ceftiofur sodium (JAN/USAN)
  D03430  Ceftiofur hydrochloride (USAN)
